# tyramine---L-glutamate ligase
KEGG ortholog K06914
Symbol: mfnD
EC: 6.3.4.24

Reactions catalysed
  ATP + Tyramine + L-Glutamate <=> ADP + Orthophosphate + gamma-Glutamyltyramine (R10902)

Pathways
  Methane metabolism (map00680)
  Metabolic pathways (map01100)
  Biosynthesis of cofactors (map01240)

Modules
  Methanofuran biosynthesis (M00935)

Functional classification
  Enzymes > 6. Ligases > 6.3  Forming carbon-nitrogen bonds > 6.3.4  Other carbon-nitrogen ligases > 6.3.4.24  tyramine---L-glutamate ligase

Cross-references
  COG: COG1821

References
  Wang Y et al. Identification and characterization of a tyramine-glutamate ligase (MfnD) involved in methanofuran biosynthesis. Biochemistry 53:6220-30 (2014) doi:10.1021/bi500879h
